probable transposase (PA0445)

Organism: Pseudomonas aeruginosa PAO1
Location: Cytoplasmic
General function: transposition, DNA-mediated, DNA repair
Specific function: DNA binding, transposase activity

Reactions
IS30-Insertion-Sequences => IS30-with-Integrated-Transposon

Gene Ontology
Function: DNA binding; transposase activity
Process: transposition, DNA-mediated; DNA repair